# hsa-miR-6082

Organism: Homo sapiens
Source: miRTarBase
Content: experimentally tested microRNA to target interactions; genes are those of the organism named

Weak evidence from HITS-CLIP, PMID 19536157 (1):
- DCTN4 (dynactin subunit 4)

Weak evidence from HITS-CLIP, PMID 21572407 (1):
- PFKP (phosphofructokinase, platelet)

Weak evidence from HITS-CLIP, PMID 23313552 (1):
- DTWD2 (DTW motif tRNA-uridine aminocarboxypropyltransferase 2)

Weak evidence from PAR-CLIP, PMID 20371350 (5):
ARHGAP32, ARMC10, ID4, SOX4, ZWINT

Weak evidence from PAR-CLIP, PMID 21572407 (2):
- ATG14 (autophagy related 14)
- ZFP30 (ZFP30 zinc finger protein)

Weak evidence from PAR-CLIP, PMID 22012620 (1):
ATP6V1B2

Weak evidence from PAR-CLIP, PMID 23592263 (2):
BTBD3 FXN
